# References for The AAA-ATPase, Bcs1 (Bcs1) Family (TC 3.A.28)

Kater, L., N. Wagener, O. Berninghausen, T. Becker, W. Neupert, and R. Beckmann. (2020). Structure of the Bcs1 AAA-ATPase suggests an airlock-like translocation mechanism for folded proteins. Nat Struct Mol Biol 27: 142-149.
Ostojić, J., J.P. Rago, and G. Dujardin. (2014). A novel mechanism involved in the coupling of mitochondrial biogenesis to oxidative phosphorylation. Microb Cell 1: 43-44.
Pan, Y., J. Zhan, Y. Jiang, D. Xia, and S. Scheuring. (2023). A concerted ATPase cycle of the protein transporter AAA-ATPase Bcs1. Nat Commun 14: 6369.
Sawamura, R., T. Ogura, and M. Esaki. (2014). A conserved α helix of Bcs1, a mitochondrial AAA chaperone, is required for the Respiratory Complex III maturation. Biochem. Biophys. Res. Commun. 443: 997-1002.
Tamai, S., H. Iida, S. Yokota, T. Sayano, S. Kiguchiya, N. Ishihara, J. Hayashi, K. Mihara, and T. Oka. (2008). Characterization of the mitochondrial protein LETM1, which maintains the mitochondrial tubular shapes and interacts with the AAA-ATPase BCS1L. J Cell Sci 121: 2588-2600.
Wagener, N. and W. Neupert. (2012). Bcs1, a AAA protein of the mitochondria with a role in the biogenesis of the respiratory chain. J Struct Biol 179: 121-125.
Wagener, N., M. Ackermann, S. Funes, and W. Neupert. (2011). A pathway of protein translocation in mitochondria mediated by the AAA-ATPase Bcs1. Mol. Cell 44: 191-202.
Zhang, B., O. Van Aken, L. Thatcher, I. De Clercq, O. Duncan, S.R. Law, M.W. Murcha, M. van der Merwe, H.S. Seifi, C. Carrie, C. Cazzonelli, J. Radomiljac, M. Höfte, K.B. Singh, F. Van Breusegem, and J. Whelan. (2014). The mitochondrial outer membrane AAA ATPase AtOM66 affects cell death and pathogen resistance in Arabidopsis thaliana. Plant J. 80: 709-727.